Pathway figure: Schematic illustration showing the TGFB1-associated Smad pathway in normal (a) and inflamed (b) intestine
Paper: Mongersen, an oral Smad7 antisense oligonucleotide, in patients with active Crohn’s disease. Sandro Ardizzone, et al. Therap Adv Gastroenterol. 2016 Jul;9(4):527-532. PMC4913329, F1
Possible Mus musculus genes, matched automatically to the figure's text: Smad2, Smad3, Smad4, Smad7

Caption: Schematic illustration showing the TGF-β1-associated Smad pathway in normal (a) and inflamed (b) intestine. Physiologically active TGF-β1 binds to the TGF-β receptor subunit II (RII) and promotes phosphorylation (p) and activation of TGF-β receptor subunit I (RI), thus leading to phosphorylation of Smad2 and Smad3. Once phosphorylated, Smad2 and Smad3 interact with Smad4 and the complex translocates to the nucleus, where it controls the transcriptional activity of multiple genes, including those encoding for inflammatory molecules (a). In the gut of patients with inflammatory bowel diseases (b) there is a defective TGF-β1-associated Smad pathway, because cells express elevated levels of Smad7, an intracellular protein whose expression is regulated by molecules that enhance its acetylation status (i.e. p300). Smad7 binds to TGF-βRI and prevents phosphorylation of Smad2 and Smad3, with the downstream effect of suppressing TGF-β1-driven counter-regulatory properties, thus amplifying inflammatory gene expression.TGF, transforming growth factor.
